Glycan: (3-en-eryHexA)1 (Glc)2 (Man6Ac)1
KEGG glycan G08708

## Properties
  Mass: 720.6
  Composition: (3-en-eryHexA)1 (Glc)2 (Man6Ac)1

## Cross-references
  CCSD
  GlyTouCan: G28248DI
  JCGGDB: JCGG-STR014193
